an organophosphonate (cpd43823) in ModelSEED biochemistry

MetaCyc Organophosphonates

Formed in:
- H2O [inside] + ATP [inside] + an organophosphonate [outside] => ADP [inside] + Phosphate [inside] + H+ [inside] + an organophosphonate [inside] (rxn58817)